Relations of Homo sapiens HTRA1 in Comparative Toxicogenomics Database, through Pathway Commons
Gene-to-gene relations here were derived automatically, often by joining two papers through a shared chemical. They need not mean that one gene acts on the other.

HTRA1 controls expression of CDH1 [PMID 36861143]; CDH2 [PMID 36861143]; VIM [PMID 36861143].
HTRA1 has its expression controlled by NOG [PMID 27188386].
HTRA1 is affected by 2,2',4,4'-Tetrabromodiphenyl ether [PMID 31675489]; 2,4-dibromophenyl 2,4,6-tribromophenyl ether [PMID 31675489]; 4,4'-sulfonyldiphenol [PMID 34186270]; 5-aza-2'-deoxycytidine [PMID 36861143]; 5-fluorouracil [PMID 15352031]; Aroclor 1254 [PMID 17851650]; Arsenic [PMID 36861143]; BKM120 [PMID 36139627]; Bisphenol B [PMID 34186270]; Copper [PMID 20971185]; Dasatinib [PMID 20579391]; N(alpha)-methyl-L-tryptophan [PMID 31054353]; S-(1,2-dichlorovinyl)-L-cysteine [PMID 35811015]; Vitamin E [PMID 19244175]; acrylamide [PMID 32763439]; aristolochic acid A [PMID 33212167]; benzo[a]pyrene [PMID 27901495]; beta-naphthoflavone [PMID 32858204]; bis(2-chloroethyl) sulfide [PMID 25102026]; bisphenol A [PMID 25181051, 28159858, 29097150, 29718440, 30951980, 33376534]; bisphenol F [PMID 34186270]; cadmium atom [PMID 23369406]; cadmium dichloride [PMID 30998937]; calcium dichloride [PMID 25824407]; chloropicrin [PMID 26352163, 28476498].
HTRA1 is affected by cobalt dichloride [PMID 19320972, 24386269]; copper(II) sulfate [PMID 19549813]; cyclosporin A [PMID 27989131]; cytarabine [PMID 21198554]; dimethylarsinous acid [PMID 23487506]; dorsomorphin [PMID 27188386]; fonofos [PMID 22847954]; formaldehyde [PMID 28937961]; gefitinib [PMID 36861143]; graphene oxide [PMID 33219560, 33219581]; isotretinoin [PMID 20436886]; mercury dibromide [PMID 26272509, 27188386]; methylarsonous acid [PMID 16507463]; nickel atom [PMID 24768652]; p-chloromercuribenzoic acid [PMID 26272509, 27188386]; paracetamol [PMID 17585979, 21420995]; parathion [PMID 22847954]; phenobarbital [PMID 19159669]; phenylmercury acetate [PMID 26272509, 27188386]; potassium chromate [PMID 22714537]; silicon dioxide [PMID 25895662]; sodium arsenite [PMID 16507463, 34032870, 37682722]; sotorasib [PMID 36139627]; sunitinib [PMID 31533062]; temozolomide [PMID 31758290].
HTRA1 is affected by terbufos [PMID 22847954]; tert-butyl hydroperoxide [PMID 15336504]; trametinib [PMID 36139627]; trichostatin A [PMID 24935251]; triclosan [PMID 30510588]; tunicamycin [PMID 29453283]; valproic acid [PMID 19136453, 23179753, 25979313, 27188386, 28001369]; vemurafenib [PMID 27169980]; zoledronic acid [PMID 24714768].